Codeine Metabolism Pathway
Source: PathBank, through Pathway Commons. Organism: Homo sapiens.
The pairs below are inferred automatically from reactions and complexes. Any citations are for those, not for the pair itself.

Relations between its molecules:
- CYP2D6 catalyses a step that precedes the step catalysed by UGT2B7 [PMID 11186130, 12756209, 12920162, 15286053, 15611481, 15625333 and 3 more].
- codeine is consumed under control of CYP2D6 [PMID 10911933, 11823760, 15286053, 15625333, 16595712, 17470523 and 2 more]; CYP3A4 [PMID 15286053, 16595712]; UGT2B7.
- UDP-alpha-D-glucuronic acid is consumed under control of UGT2B7.
- codeine is used to produce Codeine-6-glucuronide, UDP, formaldehyde, morphine, norcodeine.
- UDP-alpha-D-glucuronic acid is used to produce Codeine-6-glucuronide, UDP.
- CYP2D6 controls production of formaldehyde; morphine [PMID 15625333, 16595712, 21241245].
- CYP3A4 controls production of formaldehyde [PMID 9586962]; norcodeine [PMID 16595712].
- UGT2B7 controls production of UDP [PMID 8687483, 16258079]; Codeine-6-glucuronide.
- codeine reacts with UDP-alpha-D-glucuronic acid.

Genes (3): CYP2D6, CYP3A4, UGT2B7
Small molecules (7): Codeine-6-glucuronide; UDP; UDP-alpha-D-glucuronic acid; codeine; formaldehyde; morphine; norcodeine